Transport, ABC system in Synechocystis sp. PCC 6803
Subsystem of iSynCJ816, a genome-scale metabolic model of Synechocystis sp. PCC 6803. It holds 1 reaction and 5 genes.
The model file names no subsystems; reactions are grouped by the subsystem or pathway that their identifiers have in BiGG, VMH, KEGG or MetaCyc, so a group may be only a fragment of its pathway.

- ATP C10H12N5O13P3 [cytosol] + H2O [cytosol] + Urea CH4N2O [periplasm] → ADP C10H12N5O10P2 [cytosol] + H+ [cytosol] + Phosphate [cytosol] + Urea CH4N2O [cytosol]. Urea transport via ABC system (periplasm), encoded by urtA and SGL_RS06010 and urtC and urtD and urtE.